Category: scavenger receptor cysteine rich
Organism: Homo sapiens
Source: OmniPath, functional category of intercellular communication
Parent category: secreted receptor

Members (3):
- CD163, DMBT1, SSC5D